MNXR115124: hyaluronan synthase

Reaction: UDP (MNXM1102128) + beta-D-glucuronosyl-[hyaluronan] (MNXM7412) = UDP-alpha-D-glucuronate (MNXM1104890) + N-acetyl-alpha-D-glucosaminyl-[hyaluronan] (MNXM5172)
Not balanced or not checked.
Compounds:
- UDP (MNXM1102128; chebi:58223), C9H11N2O12P2, charge -3, SMILES O=C1C=CN([C@@H]2O[C@H](COP(=O)([O-])OP(=O)([O-])[O-])[C@@H](O)[C@H]2O)C(=O)N1
- beta-D-glucuronosyl-[hyaluronan] (MNXM7412; metacycM:Hyaluronan-glucuronate-terminal), C7H10O6*, charge -1, SMILES [*]O[C@H]1O[C@H](C(=O)[O-])[C@@H](O)[C@H](O)[C@H]1C
- UDP-alpha-D-glucuronate (MNXM1104890; chebi:58052), C15H19N2O18P2, charge -3, SMILES O=C1C=CN([C@@H]2O[C@H](COP(=O)([O-])OP(=O)([O-])O[C@H]3O[C@H](C(=O)[O-])[C@@H](O)[C@H](O)[C@H]3O)[C@@H](O)[C@H]2O)C(=O)N1
- N-acetyl-alpha-D-glucosaminyl-[hyaluronan] (MNXM5172; metacycM:Hyaluronan-NAc-glucosaminide), C8H14NO6*, charge 0, SMILES [*]O[C@H]1O[C@H](CO)[C@@H](O)[C@H](O)[C@H]1NC(C)=O
EC numbers: 2.4.1.212 (hyaluronan synthase)

The same reaction in each source database:
- MetaCyc 2.4.1.212-RXN: UDP-alpha-D-glucuronate + N-acetyl-alpha-D-glucosaminyl-[hyaluronan] => beta-D-glucuronosyl-[hyaluronan] + UDP
- ModelSEED rxn17565 (hyaluronan synthase; 2.4.1.212-RXN.c; Alternating UDP-alpha-N-acetyl-D-glucosamine:beta-D-glucuronosyl-(1->3)-[nascent hyaluronan] 4-N-acetyl-beta-D-glucosaminyltransferase and UDP-alpha-D-glucuronate:N-acetyl-beta-D-glucosaminyl-(1->4)-[nascent hyaluronan] 3-beta-D-glucuronosyltransferase; seHAS; spHAS): UDPglucuronate + Hyaluronan-NAc-glucosaminide = UDP + Hyaluronan-glucuronate-terminal
